Reaction: (6Z,9Z,12Z,15Z,18Z)-tetracosapentaenoyl-CoA (MNXM1103884) + 2 FERRICYTOCHROME-B5 (MNXM726595) + 2 H2O (WATER) = (9Z,12Z,15Z,18Z)-tetracosatetraenoyl-CoA (MNXM1104014) + 2 FERROCYTOCHROME-B5 (MNXM726613) + O2 (MNXM735438)
Not balanced or not checked.
Compounds:
- (6Z,9Z,12Z,15Z,18Z)-tetracosapentaenoyl-CoA (MNXM1103884; chebi:74084), C45H68N7O17P3S, charge -4, SMILES CCCCC/C=C\C/C=C\C/C=C\C/C=C\C/C=C\CCCCC(=O)SCCNC(=O)CCNC(=O)[C@H](O)C(C)(C)COP(=O)([O-])OP(=O)([O-])OC[C@H]1O[C@@H](N2C=NC3=C2N=CN=C3N)[C@H](O)[C@@H]1OP(=O)([O-])[O-]
- FERRICYTOCHROME-B5 (MNXM726595; seedM:cpd27029), C34H30FeN4O4*, charge -1, SMILES [*][Fe-]123N4C5=CC6=C(C=C)C(C)=C(C=C7C(C)=C(CCC(=O)[O-])C(=[N+]71)[CH+]C1=C(CCC(=O)[O-])C(C)=C(C=C4C(C=C)=C5C)N12)N63
- H2O (WATER; mnx:WATER), H2O, charge 0, SMILES [H]O[H]
- (9Z,12Z,15Z,18Z)-tetracosatetraenoyl-CoA (MNXM1104014; chebi:74087), C45H70N7O17P3S, charge -4, SMILES CCCCC/C=C\C/C=C\C/C=C\C/C=C\CCCCCCCC(=O)SCCNC(=O)CCNC(=O)[C@H](O)C(C)(C)COP(=O)([O-])OP(=O)([O-])OC[C@H]1O[C@@H](N2C=NC3=C2N=CN=C3N)[C@H](O)[C@@H]1OP(=O)([O-])[O-]
- FERROCYTOCHROME-B5 (MNXM726613; seedM:cpd27031), C34H30FeN4O4*, charge -2, SMILES [*][Fe-2]123N4C5=CC6=C(C=C)C(C)=C(C=C7C(C)=C(CCC(=O)[O-])C(=[N+]71)[CH+]C1=C(CCC(=O)[O-])C(C)=C(C=C4C(C=C)=C5C)N12)N63
- O2 (MNXM735438; chebi:15379), O2, charge 0, SMILES O=O

The same reaction in each source database:
- ModelSEED: O2 + 2 H+ + (9Z,12Z,15Z,18Z)-Tetracosatetraenoyl-CoA + 2 FERROCYTOCHROME-B5 = 2 H2O + (6Z,9Z,12Z,15Z,18Z)-Tetracosapentaenoyl-CoA + 2 FERRICYTOCHROME-B5

Names: acyl-CoA 6-desaturase
EC numbers: 1.14.19.3 (acyl-CoA 6-desaturase)
Source identifiers: ModelSEED rxn42505
MetaNetX MNXR184649
